Complex: GABA-A receptor, alpha4-beta2-delta
Organism: Rattus norvegicus
Complex Portal accession: CPX-408
Also called: GABA-A receptor alpha4-beta2-delta; GABRA4-GABRB2-GABRD receptor; Gamma-aminobutyric acid (GABA-A) receptor; GABA-A (a4-b2-d) receptor
Assembly: Heteropentamer

Ligand-gated chloride channel which acts as the main driver of fast inhibitory neurotransmission in the nervous system. GABA (CHEBI:16865), the major inhibitory neurotransmitter in the vertebrate brain, mediates neuronal inhibition by binding to the GABA/benzodiazepine receptor and opening a chloride ion-selective pore. GABA-A receptors assemble in specific combinations of receptor subunits from a pool of nineteen in a cell-type specific manner, giving rise to receptors with distinct distributions and functions in both physiological and disease states. Their many allosteric sites, which bind compounds with anticonvulsant, anti-anxiety, analgesic, sedative and anaesthetic properties make GABA-A receptors attractive drug targets.

Properties: Receptor components comprise an extracellular domain (ECD) rich in beta-sheets, a transmembrane domain (TMD) consisting of four alpha helices, and two intracellular, unstructured loops; a short M1–2 and a longer M3–4 loop, connecting the alpha-helices. The ECDs harbor the sites for the natural agonist GABA and drugs, such as benzodiazepines, while the TMD hosts the binding site for allosteric modulators such as endogenous neurosteroids.

Gene Ontology: GABA-A receptor complex (GO:1902711); chloride channel activity (GO:0005254); GABA-A receptor activity (GO:0004890); benzodiazepine receptor activity (GO:0008503); gamma-aminobutyric acid signaling pathway (GO:0007214)

Components:
- Gabrd (Gamma-aminobutyric acid receptor subunit delta, UniProt P18506), 1 copy
- Gabra4 (Gamma-aminobutyric acid receptor subunit alpha-4, UniProt P28471), 2 copies
- Gabrb2 (Gamma-aminobutyric acid receptor subunit beta-2, UniProt P63138), 2 copies

Ligands: Gamma-aminobutyric acid (CHEBI:16865)
Rhea reactions: RHEA:29823
Evidence: biological system reconstruction evidence based on paralogy evidence used in manual assertion (ECO:0005546)
References: PMID 34417930, PMID 18790874